Relations of Homo sapiens RPL34 in Comparative Toxicogenomics Database, through Pathway Commons
Pathway Commons computed the links between genes from records about chemicals. Many just mean that two genes share a chemical or a treatment in the cited papers.

RPL34 has its expression controlled by FGF2 [PMID 37664457].
RPL34 has its state changed by AQP7 [PMID 11972053, 32406909]; AQP9 [PMID 11972053, 19341753, 32406909]; AS3MT [PMID 28537708, 32406909]; CTSL [PMID 23968587, 32406909]; GSTO1 [PMID 16930657, 32406909]; OGA; PNP [PMID 12928150, 19248796, 32406909]; SLCO1B1 [PMID 16479312, 32406909].
RPL34 is affected by (-)-epigallocatechin 3-gallate [PMID 22079256]; 17beta-estradiol [PMID 23019147]; 3',5'-cyclic UMP; 4,4'-sulfonyldiphenol [PMID 34186270]; Bisphenol B [PMID 34186270]; FR900359 [PMID 37730182]; N(alpha)-methyl-L-tryptophan [PMID 31054353]; Resveratrol [PMID 23557933]; acetylsalicylic acid [PMID 15928584]; actinomycin D [PMID 21527772]; aristolochic acid A [PMID 33212167]; arsenite(3-) [PMID 32406909]; atrazine [PMID 22378314, 31315571]; bis(2-ethylhexyl) phthalate [PMID 28412506]; bisphenol A [PMID 21786754, 30903817, 31601247, 34186270, 37567409]; bisphenol F [PMID 34186270]; chloropicrin [PMID 26352163]; chromium(6+) [PMID 30690063]; cisplatin [PMID 27392435]; copper(II) sulfate [PMID 20599845]; dicrotophos [PMID 28302478]; doxorubicin [PMID 29385562]; enzyme inhibitor [PMID 23301498]; ethanol [PMID 29432896]; fulvestrant [PMID 31601247].
RPL34 is affected by hydralazine [PMID 17183730]; isobutanol [PMID 29432896]; ivermectin [PMID 32959892]; lead(0) [PMID 28903495]; methyl methanesulfonate [PMID 21527772]; ozone [PMID 35430440]; perfluorooctanoic acid [PMID 26879310]; potassium chromate [PMID 22079256]; potassium dichromate [PMID 11678601]; ribonucleotide; sodium arsenite [PMID 30528433]; sunitinib [PMID 31533062]; temozolomide [PMID 31758290]; valproic acid [PMID 17183730, 23527032].
RPL34 is in a complex with G3BP1.